5PtaseI, CG42283 gene product from transcript CG42283-RB (Drosophila melanogaster)
============================================================

Lipid-related gene in the LIPID MAPS Proteome Database (LMP008795). Gene ID 326119. UniProt Q8IMU3, B7Z0Q2, B7Z0Q1.

Synonyms: ['BcDNA:RE64196', 'CG31107', 'CG31110', 'CG42283', 'CG7613', 'dm5PtaseI', 'Dmel\CG42283', 'IPP']
Map Location: 96B17-96B18
GO function: inositol trisphosphate phosphatase activity (NAS); inositol-1,3,4,5-tetrakisphosphate 5-phosphatase activity (IEA); inositol-1,4,5-trisphosphate 5-phosphatase activity (IEA); inositol-polyphosphate 5-phosphatase activity (IMP)
GO process: dephosphorylation (NAS); inositol phosphate dephosphorylation (IMP); phosphatidylinositol dephosphorylation (IEA)
Domains: Endonuclease/exonuclease/phosphatase; Inositol polyphosphate-related phosphatase